ZFP36L1 (ZFP36 like 1 zinc finger CCCH-type)
Homo sapiens, CollecTRI2

Regulator class: candidate transcription cofactor
Content: signed links from curated resources and from text mining of abstracts (ExTRI2); counts in brackets are statements of an increase or a decrease

Activated targets (3):
- FGF1 (fibroblast growth factor 1): ExTRI2; PMID 20802528
- IL1A (interleukin 1 alpha): ExTRI2; PMID 20802528
- STAR (steroidogenic acute regulatory protein): ExTRI2 (2 up, 0 down); PMID 19179481

Repressed targets (14):
- BCL2 (BCL2 apoptosis regulator): ExTRI2; PMID 25014217
- CSF2 (colony stimulating factor 2): ExTRI2; PMID 37928904
- CXCL8 (C-X-C motif chemokine ligand 8): ExTRI2; PMID 37928904
- DUSP1 (dual specificity phosphatase 1): ExTRI2 (1 up, 1 down); PMID 26180518
- ELAVL1 (ELAV like RNA binding protein 1): ExTRI2; PMID 35563683
- FGF21 (fibroblast growth factor 21): ExTRI2 (0 up, 2 down); PMID 34774847
- HSPA1B (heat shock protein family A (Hsp70) member 1B): ExTRI2; PMID 30622281
- IL6 (interleukin 6): ExTRI2 (1 up, 1 down); PMID 37928904, 20802528
- NR3C2 (nuclear receptor subfamily 3 group C member 2): ExTRI2; PMID 35563683
- NR4A2 (nuclear receptor subfamily 4 group A member 2): ExTRI2; PMID 24086717
- PLK3 (polo like kinase 3): ExTRI2; PMID 19188452
- PRDM1 (PR/SET domain 1): ExTRI2 (0 up, 2 down); PMID 23284928
- TNF (tumor necrosis factor): ExTRI2 (1 up, 1 down); PMID 16142751, 20802528
- VEGFA (vascular endothelial growth factor A): ExTRI2, TRRUST (2 up, 2 down); PMID 19801654, 20802528, 21832157

Targets with no sign in the literature, given a negative sign by the database's default rules (3):
- CYP7A1 (cytochrome P450 family 7 subfamily A member 1): ExTRI2; PMID 28891815
- PER2 (period circadian regulator 2): ExTRI2; PMID 35510877
- ZFX (zinc finger protein X-linked): ExTRI2; PMID 33473330
